Predicted human protein complexes, hu.MAP 2.0, confidence level 4 of 5 (1 is the highest)

Complex 00122: HINT1, PRDX5, SPR
Complex 00128: ZSCAN18, ZSCAN1, ZNF396
Complex 00129: R3HDM1, RASSF3, HPCAL4, LITAF
Complex 00132: MMGT1, EMC10, EMC9, EMC7, EMC6, EMC8, EMC1, EMC4, EMC3, EMC2
Complex 00136: LGALS7;LGALS7B, TCP11L2, MFSD4B, TUBA1B, TUBA3D
Complex 00142: EMILIN1, UBOX5, TAB2, TAB1, TAB3
Complex 00145: ARIH1, EPN2, EPN3
Complex 00146: SH3BP5L, THG1L, BICD1
Complex 00147: ATP4A, ERO1B, FBXO6, SGSH, H6PD
Complex 00150: SOCS6, ARIH2
Complex 00151: CCHCR1, IQCC
Complex 00153: TNRC6B, TNRC6A, RC3H2, RC3H1, AGO1, AGO3
Complex 00159: POLE4, POLE3, POLE2, POLE
Complex 00164: PGAM2, PGAM1, PGAM4
Complex 00166: MICU2, MICU3, MICU1
Complex 00177: NUDT5, PYCR2, PYCR1, PYCR3
Complex 00178: LURAP1, GSTT1
Complex 00179: SUCLA2, MTAP
Complex 00181: TMEM45A, KCTD17, SLC1A3, PDPK1, KCTD2, KCTD5
Complex 00183: RNASEH2C, RNASEH2B, RNASEH2A, CMTR1, SETD3
Complex 00186: HIP1R, HIP1
Complex 00189: SLC35G2, HTR2C, EVPLL
Complex 00190: SFTPD, SSBP1
Complex 00192: IL17RA, SIRT6, GFPT1, GFPT2, NR3C1
Complex 00196: SPECIALin_UniProt_but_no_gene, U2AF1L4, SCAF11
Complex 00198: METTL1, METAP2, LSM14A, DPP8, WDR4
Complex 00199: AHSA1, GALE, CRK
Complex 00200: CTNNBL1, ZNF331, KPNA6
Complex 00201: KLHDC10, IKZF1, IKZF2
Complex 00203: UBQLN1, NUTF2, DHFR
Complex 00205: RAD51C, XRCC3
Complex 00206: SPATA20, RAVER2
Complex 00213: SMCO1, SPAG9, MREG
Complex 00214: MAK16, RPF1
Complex 00216: SUMO1, KPNA3, KPNA4, RCC1
Complex 00220: FIP1L1, CPSF3, CPSF1, WDR33, CPSF4, CPSF2, KLK6
Complex 00221: UQCRFS1, NDUFA10, ACAD10, ATP1A1, NDUFB4, NDUFV1, MYOF
Complex 00222: SEC23IP, TRIM32
Complex 00226: ASRGL1, IFI35, NMI
Complex 00230: HNRNPF, PTBP2